Zake2021 - PBPK model of metformin in humans, eight PO administrations with 12h interval (BioModels BIOMD0000001029)

Organism: Homo sapiens
Publication: PMID 32826656, doi:10.1371/journal.pone.0249594
Annotated as: NCIT:C38288

This model is supplementary material of publication "Physiologically based metformin pharmacokinetics model of mice and scale-up to humans for the estimation of concentrations in various tissues" by Darta Maija Zake, Linda Zaharenko, JanisKurlovics, Vitalijs Komasilovs, Egils Stalidzans and Janis Klovins.
This is a whole-body model representing the pharmacokinetics of metformin in the human body. The model is in the form of Ordinary differential equations and describes metformin concentration in 21 compartments.
The model consists of 21 compartments (“compartments” in COPASI model) describing various tissues or tissue sub-compartments and body fluids of metformin action (venous and arterial plasma, red blood cells, intestine, kidney, heart, fat, muscle, brain, lungs, stomach, liver, portal vein, remainder, urine and feces). Body weight and the weight of all compartments is expressed as a volume in mL and for the calculations it is assumed that 1mL = 1g. The volumes of most compartments are calculated as a fraction of the body weight/volume, and the fractions are determined from literature data, the volumes of the stomach lumen and intestine lumen are fixed and do not change depending on the body weight. Similarly, the volume of external urine and feces is set to 1L, but those are “volumeless” compartments as they are only necessary for the calculation of metformin amount, not concentration.
The model consists of 21 species (“species” in COPASI model) that correspond to the metformin concentrations in the 21 compartments. The initial concentrations for all the species are 0 nmol/mL as metformin is not produced in the body and can only be detected after dose administration.
The model consists of 35 reactions – they describe the transport processes of metformin in the body. The reactions include local parameters that are involved only in that particular reaction and global parameters – parameters that are used in multiple reactions or are calculated depending on another parameter e.g. scale-up coefficients.
The model consists of 62 global quantities – parameters involved in multiple reactions or necessary for another parameter calculation:
1.Parameters describing peroral metformin dose (Metformin Dose in Lumen in mg).
2.Parameter describing human physiology – body weight (in mL), cardiac output, blood flow to different compartments described as Q”compartment_name” (for example Qliver describes blood flow to the liver compartment). Qgfr refers to the glomerular filtration rate.
3.Parameters involved in the scale-up of the model •Tissue:plasma partition coefficients (Ktp) that were estimated in the mice model. •Kidney coefficient that is used for the scale-up of metformin elimination and is involved in the calculation of the rate parameters in the reactions “13.4. KidneyPlasma -> KidneyTissue” and “13.5. KidneyTissue -> KidneyTubular”. This parameter was determined using parameter estimation. •Intestine coefficient that is involved in the calculation of the intestinal reaction rates of the reactions (03.2. IntestineLumen -> Enterocytes (PMAT OCT3), 03.3. Enterocytes -> IntestineVascular (OCT1), 03.4. IntestineLumen -> IntestineVascular (Saturable), 03.6. IntestineLumen -> Enterocytes (Diffusion) , 03.7. IntestineLumen -> IntestineVascular (Diffusion)). The parmaeters for these reactions are taken from Proctor publication and the intectine coefficient is used for the scale-up from the cell-culture to the human intestine.
4.Parameters involved in the calculation of metformin amount in mg, these parameters are named mg”Compartment_name” (for example mgLiver describes the metformin amount in mg in the liver tissues).
The time points of dose release are defined as “events” in COPASI and can be changed as necessary. The current model has 14 events and is set for a multiple-dose regimen for 7-day long twice-daily metformin administration.
Time course simulations can be accessed through the section “Time Course” in this section the time duration and intervals can be changed. When time-course simulations are run three plots are created – Metformin amount in the 21 compartments, metformin concentrations in the compartments and reaction fluxes of all the reactions (see “Output Specifications” -> “Plots” to activate or deactivate plots). The time-course also includes multiple "Sliders" that allow to easily change 3 parameters - "Body Weight", "Cardiac Output", "Metformin Dose in Lumen in mg".

Compartments: IntestineLumen (size 500) ; Liver (size 1799) ; KidneyPlasma (size 102.2) NCIT:C13356; Remainder (size 16310) NCIT:C37895; PlasmaVenous (size 2247) ; Urine (size 1000) ; Feces (size 1000) ; Heart (size 350) ; Muscle (size 28000) ; Brain (size 1400) ; Adipose (size 15050) ; PlasmaArterial (size 749) ; Lung (size 532) ; PortalVein (size 196) ; Stomach (size 147) ; Enterocytes (size 84) BTO:0000398; KidneyTissue (size 102.2) NCIT:C12801; IntestineVascular (size 630) NCIT:C13311, BTO:0000648; StomachLumen (size 350) ; RBC (size 2198) BTO:0000424; KidneyTubular (size 102.2) 

Species
- mLiver: in Liver; initial 0
- mKidneyPlasma: in KidneyPlasma; initial 0; NCIT:C13356
- mRemainder: in Remainder; initial 0; NCIT:C37895
- mPlasmaVenous: in PlasmaVenous; initial 0
- mHeart: in Heart; initial 0
- mMuscle: in Muscle; initial 0
- mAdipose: in Adipose; initial 0
- mBrain: in Brain; initial 0
- mFeces: in Feces; initial 0
- mUrineExternal: in Urine; initial 0
- mIntestineLumen: in IntestineLumen; initial 0
- mPlasmaArterial: in PlasmaArterial; initial 0
- mLung: in Lung; initial 0
- mPortalVein: in PortalVein; initial 0
- mStomach: in Stomach; initial 0
- mEnterocytes: in Enterocytes; initial 0; BTO:0000398
- mKidneyTissue: in KidneyTissue; initial 0; NCIT:C12801
- mIntestineVascular: in IntestineVascular; initial 0; NCIT:C13311; BTO:0000648
- mStomachLumen: in StomachLumen; initial 0
- mRBC: in RBC; initial 0; BTO:0000424
- mKidneyTubular: in KidneyTubular; initial 0

Reactions
1. 03.5. IntestineVascular -> PortalVein: mIntestineVascular => mPortalVein
   rate = Flow_from_organ(QIntestineVascular, mIntestineVascular / IntestineVascular, Ktp_IntestineVascular)
   GO:0015893
2. 06.3. Liver -> PlasmaVenous: mLiver => mPlasmaVenous
   rate = Flow_from_organ(QLiverOut, mLiver / Liver, Ktp_Liver)
   GO:0015893
3. 13.2. KidneyPlasma -> PlasmaVenous: mKidneyPlasma => mPlasmaVenous
   rate = Flow_from_organ(QKidney, mKidneyPlasma / KidneyPlasma, Ktp_Kidney)
   GO:0015893
4. 09.2. Muscle -> PlasmaVenous: mMuscle => mPlasmaVenous
   rate = Flow_from_organ(QMuscle, mMuscle / Muscle, Ktp_Muscle)
   GO:0015893
5. 12.2. Remainder -> PlasmaVenous: mRemainder => mPlasmaVenous
   rate = Flow_from_organ(QRemainder, mRemainder / Remainder, Ktp_Remainder)
   GO:0015893
6. 02. IntestineLumen -> Feces: mIntestineLumen => mFeces
   rate = k1 * mIntestineLumen / IntestineLumen
   with k1 = 650
   GO:0015893
7. 13.1. PlasmaArterial -> KidneyPlasma: mPlasmaArterial => mKidneyPlasma
   rate = Flow(QKidney, mPlasmaArterial / PlasmaArterial)
   GO:0015893
8. 09.1. PlasmaArterial -> Muscle: mPlasmaArterial => mMuscle
   rate = Flow(QMuscle, mPlasmaArterial / PlasmaArterial)
   GO:0015893
9. 12.1. PlasmaArterial -> Remainder: mPlasmaArterial => mRemainder
   rate = Flow(QRemainder, mPlasmaArterial / PlasmaArterial)
   GO:0015893
10. 13.3. PlasmaArterial -> KidneyTubular: mKidneyPlasma => mKidneyTubular
   rate = Glomerular(mArterialPlasma__kidney, Qgfr)
   GO:0015893
11. 06.2. PortalVein -> Liver: mPortalVein => mLiver
   rate = Flow(QPortalVeinOut, mPortalVein / PortalVein)
   GO:0015893
12. 05.1. PlasmaArterial -> Stomach: mPlasmaArterial => mStomach
   rate = Flow(QStomach, mPlasmaArterial / PlasmaArterial)
   GO:0015893
13. 05.2. Stomach -> PortalVein: mStomach => mPortalVein
   rate = Flow_from_organ(QStomach, mStomach / Stomach, Ktp_Stomach)
   GO:0015893
14. 04. PlasmaArterial -> PortalVein: mPlasmaArterial => mPortalVein
   rate = Flow(QPortalVein, mPlasmaArterial / PlasmaArterial)
   GO:0015893
15. 03.1. PlasmaArterial -> IntestineVascular: mPlasmaArterial => mIntestineVascular
   rate = Flow(QIntestineVascular, mPlasmaArterial / PlasmaArterial)
   GO:0015893
16. 06.1. PlasmaArterial -> Liver: mPlasmaArterial => mLiver
   rate = Flow(QLiverArtery, mPlasmaArterial / PlasmaArterial)
   GO:0015893
17. 03.2. IntestineLumen -> Enterocytes (PMAT OCT3): mIntestineLumen => mEnterocytes
   rate = Henri_Michaelis_Menten__irreversible(mIntestineLumen / IntestineLumen, Km, _03_2__IntestineLumen____Enterocytes__PMAT_OCT3__Vf)
   with Km = 900
   GO:0015893
18. 03.4. IntestineLumen -> IntestineVascular (Saturable): mIntestineLumen => mIntestineVascular
   rate = Henri_Michaelis_Menten__irreversible(mIntestineLumen / IntestineLumen, Km, _03_4__IntestineLumen____IntestineVascular__Saturable)
   with Km = 60
   GO:0015893
19. 03.3. Enterocytes -> IntestineVascular (OCT1): mEnterocytes => mIntestineVascular
   rate = Henri_Michaelis_Menten__irreversible(mEnterocytes / Enterocytes, Km, _03_3__Enterocytes____IntestineVascular__OCT1__Vmax)
   with Km = 12300
   GO:0015893
20. 13.4. KidneyPlasma -> KidneyTissue: mKidneyPlasma => mKidneyTissue
   rate = Henri_Michaelis_Menten__irreversible(mKidneyPlasma / KidneyPlasma, Km, _13_4__KidneyPlasma____KidneyTissue)
   with Km = 1380
   GO:0015893
21. 13.5. KidneyTissue -> KidneyTubular: mKidneyTissue => mKidneyTubular
   rate = Henri_Michaelis_Menten__irreversible(mKidneyTissue / KidneyTissue, Km, _13_5__KidneyTissue____KidneyTubular)
   with Km = 230
   GO:0015893
22. 01. StomachLumen  -> IntestineLumen: mStomachLumen => mIntestineLumen
   rate = k1 * mStomachLumen / StomachLumen
   with k1 = 350
   GO:0015893
23. 07.2. Lung -> PlasmaArterial: mLung => mPlasmaArterial
   rate = Flow_from_organ(Cardiac_Output, mLung / Lung, Ktp_Lung)
   GO:0015893
24. 07.1. PlasmaVenous -> Lung: mPlasmaVenous => mLung
   rate = Flow(Cardiac_Output, mPlasmaVenous / PlasmaVenous)
   GO:0015893
25. 08.2. Brain -> PlasmaVenous: mBrain => mPlasmaVenous
   rate = Flow_from_organ(QBrain, mBrain / Brain, Ktp_Brain)
   GO:0015893
26. 08.1. PlasmaArterial -> Brain: mPlasmaArterial => mBrain
   rate = Flow(QBrain, mPlasmaArterial / PlasmaArterial)
   GO:0015893
27. 11.2. Heart -> PlasmaVenous: mHeart => mPlasmaVenous
   rate = Flow_from_organ(QHeart, mHeart / Heart, Ktp_Heart)
   GO:0015893
28. 11.1. PlasmaArterial -> Heart: mPlasmaArterial => mHeart
   rate = Flow(QHeart, mPlasmaArterial / PlasmaArterial)
   GO:0015893
29. 10.2. Adipose -> PlasmaVenous: mAdipose => mPlasmaVenous
   rate = Flow_from_organ(QAdipose, mAdipose / Adipose, Ktp_Adipose)
   GO:0015893
30. 10.1. PlasmaArterial -> Adipose: mPlasmaArterial => mAdipose
   rate = Flow(QAdipose, mPlasmaArterial / PlasmaArterial)
   GO:0015893
31. 14.1. PlasmaVenous -> RBC: mPlasmaVenous => mRBC
   rate = k1 * mPlasmaVenous / PlasmaVenous
   with k1 = 84
   GO:0015893
32. 14.2. RBC -> PlasmaVenous: mRBC => mPlasmaVenous
   rate = k1 * mRBC / RBC
   with k1 = 96
   GO:0015893
33. 13.6. KidneyTubular -> UrineExternal: mKidneyTubular => mUrineExternal
   rate = k1 * mKidneyTubular / KidneyTubular
   with k1 = 70
   GO:0015893
34. 03.6. IntestineLumen -> Enterocytes (Diffusion): mIntestineLumen <=> mEnterocytes
   rate = _03_6__IntestineLumen____Enterocytes__Diffusion__Coefficient * mIntestineLumen / IntestineLumen - _03_6__IntestineLumen____Enterocytes__Diffusion__Coefficient * mEnterocytes / Enterocytes
   GO:0015893, NCIT:C82333
35. 03.7. IntestineLumen -> IntestineVascular (Diffusion): mIntestineLumen <=> mIntestineVascular
   rate = _03_7__IntestineLumen____IntestineVascular__Diffusion__Coefficient * mIntestineLumen / IntestineLumen - _03_7__IntestineLumen____IntestineVascular__Diffusion__Coefficient * mIntestineVascular / IntestineVascular
   GO:0015893, NCIT:C82333

Rules and equations
- Stomach = ModelValue_1 * 0.0021
- mgStomach = 129.16 * mStomach / Stomach * Compartment_14 / 1000000
- QLiverArtery = ModelValue_2 * 0.046
- QStomach = ModelValue_2 * 0.011
- QPortalVein = ModelValue_2 * 0.064
- QIntestineVascular = ModelValue_2 * 0.106
- _13_4__KidneyPlasma____KidneyTissue = ModelValue_56 * 87339
- PortalVein = ModelValue_1 * 0.0028
- mgPortalVein = 129.16 * mPortalVein / PortalVein * Compartment_13 / 1000000
- mgUrineSum = 129.16 * mUrineExternal / Urine * Compartment_5 / 1000000
- _13_5__KidneyTissue____KidneyTubular = ModelValue_56 * 3000
- Liver = ModelValue_1 * 0.0257
- KidneyPlasma = ModelValue_1 * 0.00146
- Remainder = ModelValue_1 * 0.233
- PlasmaVenous = ModelValue_1 * 0.0321
- Heart = ModelValue_1 * 0.005
- Muscle = ModelValue_1 * 0.4
- Brain = ModelValue_1 * 0.02
- Adipose = ModelValue_1 * 0.215
- PlasmaArterial = ModelValue_1 * 0.0107
- Enterocytes = ModelValue_1 * 0.0012
- KidneyTissue = ModelValue_1 * 0.00146
- IntestineVascular = ModelValue_1 * 0.009
- RBC = ModelValue_1 * 0.0314
- KidneyTubular = ModelValue_1 * 0.00146
- QAdipose = ModelValue_2 * 0.052
- QBrain = ModelValue_2 * 0.114
- QHeart = ModelValue_2 * 0.04
- QKidney = ModelValue_2 * 0.175
- QMuscle = ModelValue_2 * 0.191
- QRemainder = ModelValue_2 * 0.201
- mgLiver = 129.16 * mLiver / Liver * Compartment_1 / 1000000
- mgIntestineLumen = 129.16 * mIntestineLumen / IntestineLumen * Compartment_0 / 1000000
- mgBrain = 129.16 * mBrain / Brain * Compartment_9 / 1000000
- Lung = ModelValue_1 * 0.0076
- mgLung = 129.16 * mLung / Lung * Compartment_12 / 1000000
- mgKidneyPlasma = 129.16 * mKidneyPlasma / KidneyPlasma * Compartment_2 / 1000000
- mgRemainder = 129.16 * mRemainder / Remainder * Compartment_3 / 1000000
- mgMuscle = 129.16 * mMuscle / Muscle * Compartment_8 / 1000000
- mIntestineTotal = (mEnterocytes / Enterocytes * Compartment_15 + Compartment_17 * mIntestineVascular / IntestineVascular) / (Compartment_15 + Compartment_17)
- mKidneyTotal = (Compartment_2 * mKidneyPlasma / KidneyPlasma + Compartment_16 * mKidneyTissue / KidneyTissue + Compartment_20 * mKidneyTubular / KidneyTubular) / (Compartment_2 + Compartment_16 + Compartment_20)
- mgKidneyTissues = 129.16 * Compartment_16 * mKidneyTissue / KidneyTissue / 1000000
- mgIntestineVascular = 129.16 * mIntestineVascular / IntestineVascular * Compartment_17 / 1000000
- mgStomachLumen = 129.16 * mStomachLumen / StomachLumen * Compartment_18 / 1000000
- QPortalVeinOut = ModelValue_34 + ModelValue_35 + ModelValue_36
- QLiverOut = ModelValue_46 + ModelValue_33
- mArterialPlasma__kidney = mPlasmaArterial / PlasmaArterial
- mgKidneyTubular = 129.16 * Compartment_20 * mKidneyTubular / KidneyTubular / 1000000
- mgKidneyTotal = mgKidneyTubular + mgKidneyPlasma + mgKidneyTissues
- mgRBC = 129.16 * mRBC / RBC * Compartment_19 / 1000000
- mgAdipose = 129.16 * mAdipose / Adipose * Compartment_10 / 1000000
- mgHeart = 129.16 * mHeart / Heart * Compartment_7 / 1000000
- mgFeces = 129.16 * mFeces / Feces * Compartment_6 / 1000000
- mgEnterocytes = 129.16 * mEnterocytes / Enterocytes * Compartment_15 / 1000000
- mgIntestineTotal = mgIntestineVascular + mgEnterocytes
- mgVenousPlasma = 129.16 * mPlasmaVenous / PlasmaVenous * Compartment_4 / 1000000
- mgArterialPlasma = 129.16 * mPlasmaArterial / PlasmaArterial * Compartment_11 / 1000000
- IntestineSurffaceCoefficient = 70 / 0.032
- _03_7__IntestineLumen____IntestineVascular__Diffusion__Coefficient = ModelValue_55 * ModelValue_61 * 0.26
- _03_2__IntestineLumen____Enterocytes__PMAT_OCT3__Vf = ModelValue_55 * ModelValue_61 * 1271
- _03_3__Enterocytes____IntestineVascular__OCT1__Vmax = ModelValue_55 * ModelValue_61 * 495
- _03_4__IntestineLumen____IntestineVascular__Saturable = ModelValue_55 * ModelValue_61 * 19.2
- _03_6__IntestineLumen____Enterocytes__Diffusion__Coefficient = ModelValue_55 * ModelValue_61 * 0.14

Functions
- Glomerular(S, Flow) = S * Flow
- Henri_Michaelis_Menten__irreversible(substrate, Km, V) = V * substrate / (Km + substrate)
- Flow_from_organ(Q, S, Ktp) = Q * S / Ktp
- Flow(Q, S) = Q * S

Parameters
Metformin_Dose_in_Lumen_in_mg (Metformin Dose in Lumen in mg) = 389.92 mg; Body_Weight (Body Weight) = 70000 ml; Cardiac_Output (Cardiac Output) = 312000 ml/h; Ktp_Liver = 5.5; Ktp_Brain = 0.8; Ktp_Adipose = 0.73; Ktp_Heart = 2.5; Ktp_Kidney = 4.5; Ktp_Muscle = 4.1; Ktp_Remainder = 0.8; Ktp_Lung = 3; Ktp_Stomach = 3.2
Ktp_IntestineVascular = 4.6; Qgfr = 5600; Intestine_Coefficient (Intestine Coefficient) = 0.7; Kidney_Coefficient (Kidney Coefficient) = 320; Compartment_10 (Initial for Adipose) = 15050; Compartment_9 (Initial for Brain) = 1400; Compartment_15 (Initial for Enterocytes) = 84; Compartment_6 (Initial for Feces) = 1000; Compartment_7 (Initial for Heart) = 350; Compartment_0 (Initial for IntestineLumen) = 500; Compartment_17 (Initial for IntestineVascular) = 630; Compartment_2 (Initial for KidneyPlasma) = 102.2
Compartment_16 (Initial for KidneyTissue) = 102.2; Compartment_20 (Initial for KidneyTubular) = 102.2; Compartment_1 (Initial for Liver) = 1799; Compartment_12 (Initial for Lung) = 532; Compartment_8 (Initial for Muscle) = 28000; Compartment_11 (Initial for PlasmaArterial) = 749; Compartment_4 (Initial for PlasmaVenous) = 2247; Compartment_13 (Initial for PortalVein) = 196; Compartment_19 (Initial for RBC) = 2198; Compartment_3 (Initial for Remainder) = 16310; Compartment_18 (Initial for StomachLumen) = 350; Compartment_14 (Initial for Stomach) = 147
Compartment_5 (Initial for Urine) = 1000; ModelValue_1 (Initial for Body Weight) = 70000; ModelValue_2 (Initial for Cardiac Output) = 312000; ModelValue_55 (Initial for Intestine Coefficient) = 0.7; ModelValue_61 (Initial for IntestineSurffaceCoefficient) = 2187.5; ModelValue_56 (Initial for Kidney Coefficient) = 320; ModelValue_0 (Initial for Metformin Dose in Lumen in mg) = 389.92; ModelValue_36 (Initial for QIntestineVascular) = 33072; ModelValue_33 (Initial for QLiverArtery) = 14352; ModelValue_46 (Initial for QPortalVeinOut) = 56472; ModelValue_35 (Initial for QPortalVein) = 19968; ModelValue_34 (Initial for QStomach) = 3432

Initial assignments
- Compartment_10 = Adipose
- Compartment_9 = Brain
- Compartment_15 = Enterocytes
- Compartment_6 = Feces
- Compartment_7 = Heart
- Compartment_0 = IntestineLumen
- Compartment_17 = IntestineVascular
- Compartment_2 = KidneyPlasma
- Compartment_16 = KidneyTissue
- Compartment_20 = KidneyTubular
- Compartment_1 = Liver
- Compartment_12 = Lung
- Compartment_8 = Muscle
- Compartment_11 = PlasmaArterial
- Compartment_4 = PlasmaVenous
- Compartment_13 = PortalVein
- Compartment_19 = RBC
- Compartment_3 = Remainder
- Compartment_18 = StomachLumen
- Compartment_14 = Stomach
- Compartment_5 = Urine
- ModelValue_1 = Body_Weight
- ModelValue_2 = Cardiac_Output
- ModelValue_55 = Intestine_Coefficient
- ModelValue_61 = IntestineSurffaceCoefficient
- ModelValue_56 = Kidney_Coefficient
- ModelValue_0 = Metformin_Dose_in_Lumen_in_mg
- ModelValue_36 = QIntestineVascular
- ModelValue_33 = QLiverArtery
- ModelValue_46 = QPortalVeinOut
- ModelValue_35 = QPortalVein
- ModelValue_34 = QStomach

Events
- Dose 0.001h: when time > 0.001, set mStomachLumen = (1000000 * ModelValue_0 / (129.16 * Compartment_18) + mStomachLumen / StomachLumen) * StomachLumen
- Dose -12h: when time > 12, set mStomachLumen = (1000000 * ModelValue_0 / (129.16 * Compartment_18) + mStomachLumen / StomachLumen) * StomachLumen
- Dose 24h: when time > 24, set mStomachLumen = (1000000 * ModelValue_0 / (129.16 * Compartment_18) + mStomachLumen / StomachLumen) * StomachLumen
- Dose 36h: when time > 36, set mStomachLumen = (1000000 * ModelValue_0 / (129.16 * Compartment_18) + mStomachLumen / StomachLumen) * StomachLumen